Subunit: YTHDF3
Organism: Homo sapiens

Complexes listed under this subunit:
- YTHDF3 x2 [PDB; PDB:6zot]